Operon: uxuR
Species: Escherichia coli K-12 MG1655
Database: RegulonDB 14.5
Location: 4554576-4555349, forward strand
Promoter sequences: the transcription start is the capital letter

Genes in order:
1. uxuR (b4324): DNA-binding transcriptional repressor UxuR

Transcription units:
- uxuR, from promoter uxuRp (sigma70), start -118 from uxuR, sequence actgatatttggttgaccagttttcgtttttttgcccacctgtacgtgccaacttccagtGctaatggtatagtttgagat; activated by CRP-cyclic-AMP; repressed by UxuR, ExuR. Weak evidence, PMID 6450743.
